# ZNF521
Organism: Homo sapiens
Identifier: Q96K83
Protein name: Zinc finger protein 521

Regulation collected from pathway and interaction resources:
- BIRC6+RPS27A complex activates ZNF521 [SIGNOR; PMID 34199813]
- BIRC6+UBA52 complex activates ZNF521 [SIGNOR; PMID 34199813]
- BIRC6+UBB complex activates ZNF521 [SIGNOR; PMID 34199813]
- BIRC6+UBC complex activates ZNF521 [SIGNOR; PMID 34199813]
- RPS27A+UBE2A complex activates ZNF521 [SIGNOR; PMID 34199813]
- RPS27A+UBE2B complex activates ZNF521 [SIGNOR; PMID 34199813]
- RPS27A+UBE2C complex activates ZNF521 [SIGNOR; PMID 34199813]
- RPS27A+UBE2D1 complex activates ZNF521 [SIGNOR; PMID 34199813]
- RPS27A+UBE2D2 complex activates ZNF521 [SIGNOR; PMID 34199813]
- RPS27A+UBE2D3 complex activates ZNF521 [SIGNOR; PMID 34199813]
- RPS27A+UBE2D4 complex activates ZNF521 [SIGNOR; PMID 34199813]
- RPS27A+UBE2E1 complex activates ZNF521 [SIGNOR; PMID 34199813]
- RPS27A+UBE2E2 complex activates ZNF521 [SIGNOR; PMID 34199813]
- RPS27A+UBE2E3 complex activates ZNF521 [SIGNOR; PMID 34199813]
- RPS27A+UBE2G1 complex activates ZNF521 [SIGNOR; PMID 34199813]
- RPS27A+UBE2G2 complex activates ZNF521 [SIGNOR; PMID 34199813]
- RPS27A+UBE2H complex activates ZNF521 [SIGNOR; PMID 34199813]
- RPS27A+UBE2I complex activates ZNF521 [SIGNOR; PMID 34199813]
- RPS27A+UBE2J1 complex activates ZNF521 [SIGNOR; PMID 34199813]
- RPS27A+UBE2J2 complex activates ZNF521 [SIGNOR; PMID 34199813]
- RPS27A+UBE2K complex activates ZNF521 [SIGNOR; PMID 34199813]
- RPS27A+UBE2L3 complex activates ZNF521 [SIGNOR; PMID 34199813]
- RPS27A+UBE2L5 complex activates ZNF521 [SIGNOR; PMID 34199813]
- RPS27A+UBE2L6 complex activates ZNF521 [SIGNOR; PMID 34199813]
- RPS27A+UBE2M complex activates ZNF521 [SIGNOR; PMID 34199813]
- RPS27A+UBE2N complex activates ZNF521 [SIGNOR; PMID 34199813]
- RPS27A+UBE2NL complex activates ZNF521 [SIGNOR; PMID 34199813]
- RPS27A+UBE2Q1 complex activates ZNF521 [SIGNOR; PMID 34199813]
- RPS27A+UBE2Q2 complex activates ZNF521 [SIGNOR; PMID 34199813]
- RPS27A+UBE2R2 complex activates ZNF521 [SIGNOR; PMID 34199813]
- RPS27A+UBE2S complex activates ZNF521 [SIGNOR; PMID 34199813]
- RPS27A+UBE2T complex activates ZNF521 [SIGNOR; PMID 34199813]
- RPS27A+UBE2U complex activates ZNF521 [SIGNOR; PMID 34199813]
- RPS27A+UBE2V1 complex activates ZNF521 [SIGNOR; PMID 34199813]
- RPS27A+UBE2V2 complex activates ZNF521 [SIGNOR; PMID 34199813]
- RPS27A+UBE2W complex activates ZNF521 [SIGNOR; PMID 34199813]
- RPS27A+UBE2Z complex activates ZNF521 [SIGNOR; PMID 34199813]
- UBA52+UBE2A complex activates ZNF521 [SIGNOR; PMID 34199813]
- UBA52+UBE2B complex activates ZNF521 [SIGNOR; PMID 34199813]
- UBA52+UBE2C complex activates ZNF521 [SIGNOR; PMID 34199813]
- UBA52+UBE2D1 complex activates ZNF521 [SIGNOR; PMID 34199813]
- UBA52+UBE2D2 complex activates ZNF521 [SIGNOR; PMID 34199813]
- UBA52+UBE2D3 complex activates ZNF521 [SIGNOR; PMID 34199813]
- UBA52+UBE2D4 complex activates ZNF521 [SIGNOR; PMID 34199813]
- UBA52+UBE2E1 complex activates ZNF521 [SIGNOR; PMID 34199813]
- UBA52+UBE2E2 complex activates ZNF521 [SIGNOR; PMID 34199813]
- UBA52+UBE2E3 complex activates ZNF521 [SIGNOR; PMID 34199813]
- UBA52+UBE2G1 complex activates ZNF521 [SIGNOR; PMID 34199813]
- UBA52+UBE2G2 complex activates ZNF521 [SIGNOR; PMID 34199813]
- UBA52+UBE2H complex activates ZNF521 [SIGNOR; PMID 34199813]
- UBA52+UBE2I complex activates ZNF521 [SIGNOR; PMID 34199813]
- UBA52+UBE2J1 complex activates ZNF521 [SIGNOR; PMID 34199813]
- UBA52+UBE2J2 complex activates ZNF521 [SIGNOR; PMID 34199813]
- UBA52+UBE2K complex activates ZNF521 [SIGNOR; PMID 34199813]
- UBA52+UBE2L3 complex activates ZNF521 [SIGNOR; PMID 34199813]
- UBA52+UBE2L5 complex activates ZNF521 [SIGNOR; PMID 34199813]
- UBA52+UBE2L6 complex activates ZNF521 [SIGNOR; PMID 34199813]
- UBA52+UBE2M complex activates ZNF521 [SIGNOR; PMID 34199813]
- UBA52+UBE2N complex activates ZNF521 [SIGNOR; PMID 34199813]
- UBA52+UBE2NL complex activates ZNF521 [SIGNOR; PMID 34199813]
- UBA52+UBE2Q1 complex activates ZNF521 [SIGNOR; PMID 34199813]
- UBA52+UBE2Q2 complex activates ZNF521 [SIGNOR; PMID 34199813]
- UBA52+UBE2R2 complex activates ZNF521 [SIGNOR; PMID 34199813]
- UBA52+UBE2S complex activates ZNF521 [SIGNOR; PMID 34199813]
- UBA52+UBE2T complex activates ZNF521 [SIGNOR; PMID 34199813]
- UBA52+UBE2U complex activates ZNF521 [SIGNOR; PMID 34199813]
- UBA52+UBE2V1 complex activates ZNF521 [SIGNOR; PMID 34199813]
- UBA52+UBE2V2 complex activates ZNF521 [SIGNOR; PMID 34199813]
- UBA52+UBE2W complex activates ZNF521 [SIGNOR; PMID 34199813]
- UBA52+UBE2Z complex activates ZNF521 [SIGNOR; PMID 34199813]
- UBB+UBE2A complex activates ZNF521 [SIGNOR; PMID 34199813]
- UBB+UBE2B complex activates ZNF521 [SIGNOR; PMID 34199813]
- UBB+UBE2C complex activates ZNF521 [SIGNOR; PMID 34199813]
- UBB+UBE2D1 complex activates ZNF521 [SIGNOR; PMID 34199813]
- UBB+UBE2D2 complex activates ZNF521 [SIGNOR; PMID 34199813]
- UBB+UBE2D3 complex activates ZNF521 [SIGNOR; PMID 34199813]
- UBB+UBE2D4 complex activates ZNF521 [SIGNOR; PMID 34199813]
- UBB+UBE2E1 complex activates ZNF521 [SIGNOR; PMID 34199813]
- UBB+UBE2E2 complex activates ZNF521 [SIGNOR; PMID 34199813]
- UBB+UBE2E3 complex activates ZNF521 [SIGNOR; PMID 34199813]
- UBB+UBE2G1 complex activates ZNF521 [SIGNOR; PMID 34199813]
- UBB+UBE2G2 complex activates ZNF521 [SIGNOR; PMID 34199813]
- UBB+UBE2H complex activates ZNF521 [SIGNOR; PMID 34199813]
- UBB+UBE2I complex activates ZNF521 [SIGNOR; PMID 34199813]
- UBB+UBE2J1 complex activates ZNF521 [SIGNOR; PMID 34199813]
- UBB+UBE2J2 complex activates ZNF521 [SIGNOR; PMID 34199813]
- UBB+UBE2K complex activates ZNF521 [SIGNOR; PMID 34199813]
- UBB+UBE2L3 complex activates ZNF521 [SIGNOR; PMID 34199813]
- UBB+UBE2L5 complex activates ZNF521 [SIGNOR; PMID 34199813]
- UBB+UBE2L6 complex activates ZNF521 [SIGNOR; PMID 34199813]
- UBB+UBE2M complex activates ZNF521 [SIGNOR; PMID 34199813]
- UBB+UBE2N complex activates ZNF521 [SIGNOR; PMID 34199813]
- UBB+UBE2NL complex activates ZNF521 [SIGNOR; PMID 34199813]
- UBB+UBE2Q1 complex activates ZNF521 [SIGNOR; PMID 34199813]
- UBB+UBE2Q2 complex activates ZNF521 [SIGNOR; PMID 34199813]
- UBB+UBE2R2 complex activates ZNF521 [SIGNOR; PMID 34199813]
- UBB+UBE2S complex activates ZNF521 [SIGNOR; PMID 34199813]
- UBB+UBE2T complex activates ZNF521 [SIGNOR; PMID 34199813]
- UBB+UBE2U complex activates ZNF521 [SIGNOR; PMID 34199813]
- UBB+UBE2V1 complex activates ZNF521 [SIGNOR; PMID 34199813]
- UBB+UBE2V2 complex activates ZNF521 [SIGNOR; PMID 34199813]
- UBB+UBE2W complex activates ZNF521 [SIGNOR; PMID 34199813]
- UBB+UBE2Z complex activates ZNF521 [SIGNOR; PMID 34199813]
- UBC+UBE2A complex activates ZNF521 [SIGNOR; PMID 34199813]
- UBC+UBE2B complex activates ZNF521 [SIGNOR; PMID 34199813]
- UBC+UBE2C complex activates ZNF521 [SIGNOR; PMID 34199813]
- UBC+UBE2D1 complex activates ZNF521 [SIGNOR; PMID 34199813]
- UBC+UBE2D2 complex activates ZNF521 [SIGNOR; PMID 34199813]
- UBC+UBE2D3 complex activates ZNF521 [SIGNOR; PMID 34199813]
- UBC+UBE2D4 complex activates ZNF521 [SIGNOR; PMID 34199813]
- UBC+UBE2E1 complex activates ZNF521 [SIGNOR; PMID 34199813]
- UBC+UBE2E2 complex activates ZNF521 [SIGNOR; PMID 34199813]
- UBC+UBE2E3 complex activates ZNF521 [SIGNOR; PMID 34199813]
- UBC+UBE2G1 complex activates ZNF521 [SIGNOR; PMID 34199813]
- UBC+UBE2G2 complex activates ZNF521 [SIGNOR; PMID 34199813]
- UBC+UBE2H complex activates ZNF521 [SIGNOR; PMID 34199813]
- UBC+UBE2I complex activates ZNF521 [SIGNOR; PMID 34199813]
- UBC+UBE2J1 complex activates ZNF521 [SIGNOR; PMID 34199813]
- UBC+UBE2J2 complex activates ZNF521 [SIGNOR; PMID 34199813]
- UBC+UBE2K complex activates ZNF521 [SIGNOR; PMID 34199813]
- UBC+UBE2L3 complex activates ZNF521 [SIGNOR; PMID 34199813]
- UBC+UBE2L5 complex activates ZNF521 [SIGNOR; PMID 34199813]
- UBC+UBE2L6 complex activates ZNF521 [SIGNOR; PMID 34199813]
- UBC+UBE2M complex activates ZNF521 [SIGNOR; PMID 34199813]
- UBC+UBE2N complex activates ZNF521 [SIGNOR; PMID 34199813]
- UBC+UBE2NL complex activates ZNF521 [SIGNOR; PMID 34199813]
- UBC+UBE2Q1 complex activates ZNF521 [SIGNOR; PMID 34199813]
- UBC+UBE2Q2 complex activates ZNF521 [SIGNOR; PMID 34199813]
- UBC+UBE2R2 complex activates ZNF521 [SIGNOR; PMID 34199813]
- UBC+UBE2S complex activates ZNF521 [SIGNOR; PMID 34199813]
- UBC+UBE2T complex activates ZNF521 [SIGNOR; PMID 34199813]
- UBC+UBE2U complex activates ZNF521 [SIGNOR; PMID 34199813]
- UBC+UBE2V1 complex activates ZNF521 [SIGNOR; PMID 34199813]
- UBC+UBE2V2 complex activates ZNF521 [SIGNOR; PMID 34199813]
- UBC+UBE2W complex activates ZNF521 [SIGNOR; PMID 34199813]
- UBC+UBE2Z complex activates ZNF521 [SIGNOR; PMID 34199813]
- AR (Androgen receptor) regulates transcription of ZNF521 [HTRIdb; PMID 20610535]
- E2F4 (Transcription factor E2F4) regulates transcription of ZNF521 [HTRIdb; PMID 17531812]
- HOXC13 (Homeobox protein Hox-C13) induces transcription of ZNF521 [GOA; PMID 27506447]
- SPI1 (Transcription factor PU.1) induces transcription of ZNF521 [GOA; PMID 27506447]

Intercellular roles and location: intracellular